STK33 (serine/threonine kinase 33)
Homo sapiens, PhosphoSitePlus kinase-substrate dataset

Notation: residue and position, then seven residues on each side, with modifiable residues in lower case

Substrates (1):
- STK33 (serine/threonine kinase 33): T382 LLDNQWLtGNkLSSV (in vivo and in vitro)
